MNXR119359: reaction in the MetaNetX namespace

Reaction: ent-3beta-hydroxy-cassa-12,15-diene-11-one (MNXM116119) = ent-11beta-hydroxycassa-12,15-diene (MNXM5736)
Not balanced or not checked.
Compounds:
- ent-3beta-hydroxy-cassa-12,15-diene-11-one (MNXM116119; metacycM:CPD-16675), C20H30O2, charge 0, SMILES C=CC1=CC(=O)[C@@H]2C(CC[C@@H]3C(C)(C)[C@H](O)CC[C@@]23C)[C@@H]1C
- ent-11beta-hydroxycassa-12,15-diene (MNXM5736; chebi:63662), C20H32O, charge 0, SMILES C=CC1=C[C@@H](O)[C@@H]2[C@H](CC[C@@H]3C(C)(C)CCC[C@@]23C)[C@@H]1C

The same reaction in each source database:
- MetaCyc RXN-15432: ent-11beta-hydroxy-ent-cassa-12,15-diene => ent-3beta-hydroxy-cassa-12,15-diene-11-one
- ModelSEED rxn44022: ent-11beta-Hydroxycassa-12,15-diene = (3alpha,14alpha)-3-hydroxy-14-methyl-13-vinylpodocarp-12-en-11-one
